Curated chemical-gene interactions, Comparative Toxicogenomics Database
Organism: Homo sapiens

The compound results in increased expression of mRNA:
- GCLM, GSTP1, HMOX1, NQO1, TXNRD1 (PMID 20028456)
- CASP9, CDKN1A, TIMP2 (PMID 36336213)

The compound results in decreased expression of mRNA:
- AKT1, E2F1, MMP2, MMP9, PARP1, UHRF1 (PMID 36336213)

The compound results in increased expression of protein:
- DDIT3, HSPA5, SQSTM1 (PMID 31276663)
- HMOX1, NQO1 (PMID 20028456)

The compound results in increased phosphorylation of protein:
- AKT1, MAPK1, MAPK3 (PMID 20028456)

The compound results in decreased expression of protein:
- CASP9, PARP1, UHRF1 (PMID 36336213)

The compound results in decreased activity of protein:
- CTRL (PMID 31276663)
- DHODH (PMID 10658902)

The compound results in decreased phosphorylation of protein:
- AKT1 (PMID 36336213)

The compound affects the localization of protein:
- NFE2L2 (PMID 20028456)

Interactions in context:
- Acetylcysteine inhibits the reaction [the compound results in decreased activity of CTRL protein] (PMID 31276663)
- Acetylcysteine inhibits the reaction [the compound results in increased expression of DDIT3 protein] (PMID 31276663)
- Cycloheximide inhibits the reaction [the compound results in increased expression of DDIT3 protein] (PMID 31276663)
- 2-(2-amino-3-methoxyphenyl)-4H-1-benzopyran-4-one inhibits the reaction [the compound results in increased expression of HMOX1 protein] (PMID 20028456)
- NFE2L2 mRNA affects the reaction [the compound results in increased expression of HMOX1 mRNA] (PMID 20028456)
- Wortmannin inhibits the reaction [the compound results in increased expression of HMOX1 protein] (PMID 20028456)
- Acetylcysteine inhibits the reaction [the compound results in increased expression of HSPA5 protein] (PMID 31276663)
- Cycloheximide inhibits the reaction [the compound results in increased expression of HSPA5 protein] (PMID 31276663)
- the compound inhibits the reaction [Cadmium Chloride results in increased expression of IL6 mRNA] (PMID 40022690)
- the compound inhibits the reaction [Cadmium Chloride results in increased expression of IL6 protein] (PMID 40022690)
- the compound results in decreased expression of and results in decreased activity of MMP2 protein (PMID 36336213)
- NFE2L2 mRNA affects the reaction [the compound results in decreased susceptibility to tert-Butylhydroperoxide] (PMID 20028456)
- NFE2L2 mRNA affects the susceptibility to the compound (PMID 20028456)
- 2-(2-amino-3-methoxyphenyl)-4H-1-benzopyran-4-one inhibits the reaction [the compound results in increased expression of NQO1 protein] (PMID 20028456)
- Wortmannin inhibits the reaction [the compound results in increased expression of NQO1 protein] (PMID 20028456)
- the compound binds to and results in decreased activity of PTPN2 protein (PMID 31248982)
- the compound inhibits the reaction [Cadmium Chloride results in increased phosphorylation of STAT3 protein] (PMID 40022690)
- UGT1A1 protein results in increased glucuronidation of the compound (PMID 14557274)
- UGT1A10 protein results in increased glucuronidation of the compound (PMID 14557274)
- UGT1A7 protein results in increased glucuronidation of the compound (PMID 14557274)
- UGT1A8 protein results in increased glucuronidation of the compound (PMID 14557274)
- UGT1A9 protein results in increased glucuronidation of the compound (PMID 14557274)

Effects on cell and tissue processes:
- the compound promotes the reaction [Cisplatin results in increased apoptotic process], in Cervix Uteri, Cell Line, Tumor (PMID 36336213)
- the compound results in increased apoptotic process, in Cervix Uteri, Cell Line, Tumor (PMID 36336213)
- UHRF1 protein affects the reaction [the compound results in increased apoptotic process], in Cervix Uteri, Cell Line, Tumor (PMID 36336213)
- Acetylcysteine inhibits the reaction [the compound results in decreased ATP biosynthetic process], in Breast, Cell Line, Tumor (PMID 31276663)
- the compound results in decreased ATP biosynthetic process, in Breast, Cell Line, Tumor (PMID 31276663)
- Acetylcysteine inhibits the reaction [the compound results in increased cell death], in Breast, Cell Line, Tumor (PMID 31276663)
- Cycloheximide inhibits the reaction [the compound results in increased cell death], in Breast, Cell Line, Tumor (PMID 31276663)
- Ethylmaleimide inhibits the reaction [the compound results in increased cell death], in Breast, Cell Line, Tumor (PMID 31276663)
- Glutathione inhibits the reaction [the compound results in increased cell death], in Breast, Cell Line, Tumor (PMID 31276663)
- the compound analog results in increased cell death, in MCF-7 Cells (PMID 22560901)
- the compound results in increased cell death, in HeLa Cells, Cytoplasm (PMID 31276663)
- the compound results in increased cell death, in A549 Cells, Cytoplasm (PMID 31276663)
- the compound results in increased cell death, in Breast, Cell Line, Tumor, Cytoplasm (PMID 31276663)
- Tiopronin inhibits the reaction [the compound results in increased cell death], in Breast, Cell Line, Tumor (PMID 31276663)
- the compound results in decreased cell population proliferation, in MCF-7 Cells (PMID 22560901)
- the compound results in decreased cell population proliferation, in Cervix Uteri, Cell Line, Tumor (PMID 36336213)
- the compound affects cellular calcium ion homeostasis, in Breast, Cell Line, Tumor, Cytoplasm (PMID 31276663)
- the compound promotes the reaction [Cisplatin results in decreased cellular metabolic process], in Cervix Uteri, Cell Line, Tumor (PMID 36336213)
- the compound results in decreased cellular metabolic process, in Cervix Uteri, Cell Line, Tumor (PMID 36336213)
- [the compound results in increased susceptibility to Cisplatin] which results in decreased cellular metabolic process, in Cervix Uteri, Cell Line, Tumor (PMID 36336213)
- [the compound results in increased negative regulation of mitotic cell cycle] which affects G0 to G1 transition, in A549 Cells (PMID 31276663)
- [the compound affects mitotic cell cycle process] which results in increased G2/M transition of mitotic cell cycle, in Cervix Uteri, Cell Line, Tumor (PMID 36336213)
- [the compound results in increased negative regulation of mitotic cell cycle] which results in decreased G2/M transition of mitotic cell cycle, in Breast, Cell Line, Tumor, Cytoplasm (PMID 31276663)
- [the compound results in increased negative regulation of mitotic cell cycle] which results in decreased G2/M transition of mitotic cell cycle, in HeLa Cells (PMID 31276663)
- the compound affects mitotic cell cycle process, in Cervix Uteri, Cell Line, Tumor (PMID 36336213)
- the compound inhibits the reaction [Cisplatin results in increased necrotic cell death], in Cervix Uteri, Cell Line, Tumor (PMID 36336213)
- the compound results in increased necrotic cell death, in Cervix Uteri, Cell Line, Tumor (PMID 36336213)
- UHRF1 protein affects the reaction [the compound results in increased necrotic cell death], in Cervix Uteri, Cell Line, Tumor (PMID 36336213)
- the compound results in increased negative regulation of mitotic cell cycle, in Breast, Cell Line, Tumor, Cytoplasm (PMID 31276663)
- the compound results in increased negative regulation of mitotic cell cycle, in HeLa Cells (PMID 31276663)
- Acetylcysteine inhibits the reaction [the compound results in increased protein polyubiquitination], in Breast, Cell Line, Tumor (PMID 31276663)
- the compound results in increased protein polyubiquitination, in Breast, Cell Line, Tumor (PMID 31276663)
- 6-hydroxy-2,5,7,8-tetramethylchroman-2-carboxylic acid inhibits the reaction [the compound results in increased reactive oxygen species biosynthetic process], in Breast, Cell Line, Tumor (PMID 31276663)
- Acetylcysteine inhibits the reaction [the compound results in increased reactive oxygen species biosynthetic process], in Breast, Cell Line, Tumor (PMID 31276663)
- alpha-Tocopherol inhibits the reaction [the compound results in increased reactive oxygen species biosynthetic process], in Breast, Cell Line, Tumor (PMID 31276663)
- Ascorbic Acid inhibits the reaction [the compound results in increased reactive oxygen species biosynthetic process], in Breast, Cell Line, Tumor (PMID 31276663)
- the compound results in increased reactive oxygen species biosynthetic process, in Breast, Cell Line, Tumor (PMID 31276663)
- Acetylcysteine inhibits the reaction [the compound affects regulation of mitochondrial membrane potential], in Breast, Cell Line, Tumor, Mitochondria (PMID 31276663)
- the compound affects regulation of mitochondrial membrane potential, in Breast, Cell Line, Tumor, Mitochondria (PMID 31276663)
- the compound affects regulation of mitochondrial membrane potential, in Cervix Uteri, Cell Line, Tumor, Mitochondria (PMID 36336213)
- Acetylcysteine inhibits the reaction [the compound results in increased vacuole organization], in Breast, Cell Line, Tumor, Cytoplasm (PMID 31276663)
- Cycloheximide inhibits the reaction [the compound results in increased vacuole organization], in Breast, Cell Line, Tumor, Cytoplasm (PMID 31276663)
- Ethylmaleimide inhibits the reaction [the compound results in increased vacuole organization], in Breast, Cell Line, Tumor, Cytoplasm (PMID 31276663)
- the compound results in increased vacuole organization, in HeLa Cells, Cytoplasm (PMID 31276663)
- the compound results in increased vacuole organization, in A549 Cells, Cytoplasm (PMID 31276663)
- the compound results in increased vacuole organization, in Breast, Cell Line, Tumor, Cytoplasm (PMID 31276663)
- the compound results in decreased wound healing, spreading of cells, in Cervix Uteri, Cell Line, Tumor (PMID 36336213)

Compound: plumbagin (MeSH C014758)
